Organism: Homo sapiens
Source: DisGeNet, disease

Members (19):
COA3, COA5, COA7, COA8, COX10, COX14, COX20, COX5A, COX6B1, COX8A, FASTKD2, MT-CO2, PET100, PET117, PTGS1, PTGS2, SCO1, SCO2, TACO1

Category: Cytochrome-c Oxidase Deficiency